Regulator: lanreotide
Type: chemical
Organism: Homo sapiens
Identifier: CHEBI:135901

Targets:
- lanreotide (chemical) up-regulates the activity of SSTR2 by chemical activation. PMID 25060168
- lanreotide (chemical) up-regulates the activity of SSTR5 by chemical activation. PMID 26416534